IL31RA: pathway-derived functional interactions
Reactome functional interaction network. Organism: Homo sapiens.

IL31RA is functionally linked, without direction, to [same complex, shared input] JAK1, OSMR.
IL31RA is functionally linked, without direction, to [same complex] IL31.